Cadmium Chloride (part 2 of 32)
Homo sapiens, Comparative Toxicogenomics Database, MeSH D019256

- ADAM10, ANP32E, C6orf62, CAMK2G, CAPZA1, COL8A1, DAAM1, ENO1, FKBP5, HSP90AB1, HSPD1, KBTBD6, LAPTM4B, MATR3, NFIB, NUCKS1, OSBPL8, PAPOLA, PDCD4, PHACTR2, PPP3CA, PRKAR1A, PWP1, RDX, SCAMP1, SERPINB3, SMARCA2, STAT1, ZC3H15, ZWILCH (PMID 18560533)
- ADORA3, ARHGAP5, BAG1, BARD1, BCL2A1, BCL2L2, CAPNS1, CASP3, CASP7, CXCR1, FAS, GRB10, GTF2H2, HOXA1, LTB, MET, MITF, NMBR, NRG1, PSMC3, PTN, SHOC2, TADA2A, TFDP1, TNFRSF1A, TNFRSF8, TSC2 (PMID 12160620)
- ABTB3, ACTR3C, ADH4, ANKRD1, CCN2, CD109, EGR1, GBP2, H3C2, ID1, MIXL1, NT5E, RRM2, SAA4, SLC16A6, SLC2A3, SNORD14E, SNORD50B, SNORD75, SPINK1, TCIM, TGM2, TRA2A, UCA1, ZNF224 (PMID 26314618)
- MIR15A, MIR15B, MIR18A, MIR18B, MIR19A, MIR20A, MIR20B, MIR21, MIR26B, MIR339, MIR361, MIR362, MIR374A, MIR424, MIR582, MIR590, MIR625, MIR650, MIR660, MIRLET7E, MIRLET7G, MIRLET7I (PMID 20145152)
- ADH6, AKR1B1, ALDH6A1, ATP2B1, CIDEB, CLGN, EBP, GPER1, GSN, HNRNPH2, MGAT2, NUCB2, OS9, PGC, PSPH, SERPINA6, SERPINB1, SERPINC1, TNFSF10 (PMID 17547211)
- AFDN, ASH1L, CDK4, CGN, CLDN16, CLDN2, CLDN8, CSNK2A1, CSNK2A2, GNAI1, ICAM2, MAGI1, MPDZ, PALS2, PTEN, SYMPK, TJAP1, VAPA, YBX3 (PMID 25851441)
- ARHGDIA, ATP1A1, COL4A2, CYP1B1, FGFR1, GPX1, GSR, HDGF, HSP90AA1, IER3, MCM5, NDUFB7, SERPINA1, SHB, SLC2A1, SLC9A1, TMSB4X, TNFAIP2, VEZF1 (PMID 12760830)
- CADM1, CTNNA1, FOXO4, MIR125A, MIR146B, MIR149, MIR181D, MIR205, MIR222, MIR373, MIRLET7B, MIRLET7C (PMID 27510461)
- BAD, CASP2, CASP5, CASP8, DAPK1, HSF1, MT1E, MT1F, MT1G, MT1L, MT2A (PMID 19426795)
- ATP1B1, CCDC144NL, DYRK3, HMCES, IL3RA, LIPH, MXI1, NEDD9, SLC12A6, ZNF280C (PMID 33770205)
- CDC42EP1, FUS, HTRA1, MIR30A, MIR30B, MIR30C1, MIR30C2, MIR30D, MIR30E, SLC7A5 (PMID 30998937)
- BAIAP2, ITGA4, MMP14, MMP9, RAC2, RHOB, RHOC (PMID 26238599)
- IRS1, PDK1, PIK3R1, PIK3R2, PRKCZ, TIRAP (PMID 33129824)
- AKT1, CDH1, EGFR, STAT3, VIM (PMID 30090387)
- ATM, BCL2, BRCA1, ERCC5 (PMID 26525392)
- ERCC1, MSH2, OGG1, XRCC1 (PMID 22112500)
- GADD45B, MIR155, MIR3677, TGFB1 (PMID 27375191)
- BCL2L1, CCND1, MCL1 (PMID 33813002)
- FOS, JUN, MTDH (PMID 22041583)
- ADIPOR2, RORA (PMID 35183672)
- ALPL, SPP1 (PMID 22019892)
- CYP11A1, HSD3B1 (PMID 12080015)
- FDPS, HMGCR (PMID 24527689)
- HNF4A, SNAP25 (PMID 35457000)
- ITGB5, TGOLN2 (PMID 23397585)
- MAPK11, MAPK14 (PMID 19757093)
- MYC, RB1 (PMID 1626475)
- AR (PMID 11751618)
- CAT (PMID 25980575)
- CDKN1A (PMID 20219890)
- CYP1A1 (PMID 23135549)
- IVL (PMID 20006635)
- LEP (PMID 19847775)
- MAPK10 (PMID 32512071)
- MEG3 (PMID 34520792)
- MIR126 (PMID 34905088)
- NOTCH3 (PMID 28302721)
- RUNX2 (PMID 19017541)
- SDC4 (PMID 38396353)
- SLC30A5 (PMID 27647474)
- SPARC (PMID 20837119)

Cadmium Chloride results in increased expression of mRNA:
- A3GALT2, ABCA13, ABCA3, ABCA7, ABCC6P2, ABHD3, ABL2, ACOT7, ACOT9, ACTBP11, ACTC1, ACTG1, ACTG1P9, ACTR3C, ADAM28, ADAM3A, ADAMTS1, ADAMTS18, ADAMTS19, ADAMTS20, ADAMTS6, ADAMTSL4-AS1, ADCY1, ADORA1, ADPRM, ADRA2B, AGBL1, AGPAT2, AHCYP7, AHSA1, AIRN, AKAP6, AKR1C3, ALAS1, ALDH8A1, ALG1L15P, ALS2CL, AMN1, AMT, ANAPC15, ANGPT2, ANK2-AS1, ANKRD11, ANKRD13C-DT, ANKRD20A5P, ANKRD33B, ANO9, ANXA1, ANXA2P2, ANXA5, AP5Z1, APBB1, APCDD1L-DT, APTR, ARF4, ARF4-AS1, ARFGAP1, ARHGAP10, ARHGAP39, ARHGAP42, ARHGAP6, ARHGEF28, ARL14EPL, ARMCX3, ARMCX4, BMAL2, ARRB1, ASB2, ASB3, ASPG, ASPH, ASTL, ATCAY, ATG4B, ATOSB, ATOX1, ATP13A2, ATP13A4-AS1, ATP2B1-AS1, ATP5F1E, ATP5MK, ATP5MF, ATP6V0D1, ATP6V0E1, ATP6V1B2, ATP6V1D, ATP6V1F, ATP6V1G1, ATRNL1, AURKAIP1, AZIN1, B4GALNT1, B4GALNT4, BAALC-AS1, BAHCC1, BATF3, BEST3, BICDL3P, BISPR, BLACAT1, BLACE, BLOC1S1, BMPER, BOLA3P4, BRAP, BRSK1, BRWD1-AS2, BST2, BSX, BTAF1, C12orf57, C19orf53, C22orf42, C2orf78, NICOL1, C6orf120, C7orf57, CACNA1A, CACNA1C, CACNA1D, CACNA1G, CACYBP, CALN1, CALU, CALY, CAMTA1, CAP1, CAPN8, CASC8, CASP4, CBR3-AS1, CCDC144NL, CCDC183-AS1, CCDC187, CCDC60, CCDC7, CCDC74A, CCDC8, CCDC82, CENATAC, CCDC85C, CCDC9, CCDC93, CCL20, CCNT2-AS1, CCR5AS, CD151, CD163, CD200, CD2BP2-DT (PMID 38568856)
- CD300C, CD300E, CD300LB, CD48, CD63, CD99, CDA, CDC27P1, CDCA4P4, CDH12, CDH15, CDH16, CDH18, CDH23, CDK2AP2, CEACAM20, CEBPG, CENPNP1, CENPX, CEP128, CEP170B, CERS1, CES1P1, CES1P2, CETP, CFAP46, CFAP58, CFAP58-DT, CHAC1, CHAC2, CHDH, CHGA, CHORDC1, CHPF, CHRM3-AS2, CHRNA6, CHRNA7, CHST11, CHST9, CHSY1, CHTF18, CIAO2B, CIART, CIDECP1, CKS2, CLCN5, CLCN7, CLEC19A, CLEC2D, CLEC5A, CLNK, CLSTN2, CLTB, CLU, CLYBL-AS2, CNOT3, CNPPD1, CNTFR-AS1, COL11A1, COL11A2, COL16A1, COL18A1, COL1A2, COL27A1, COL6A2, COL6A3, COL7A1, COLGALT2, COPE, CORO1A, CORO2B, COX17, COX19, COX20P2, COX6B1, COXFA4, CPEB4, CPLX4, CPNE5, CPXM2, CREB3, CREB3L2, CRELD2, CRIP2, CROCC, CRTC2, CRYAB, CSPG4P13, CSRP1, CSRP2, CST3, CST6, CTBP1-AS, CTDP1, CTHRC1, CWF19L2, CXCL3, CXCL5, CYCSP28, ZFTRAF1, CYP24A1, CYP2A13, CYP4F11, CYP4F22, CYP4F23P, CYP4F24P, CYP4V2, CYTH4, DAD1, DAPP1, DAW1, DCDC1, DCDC2B, DCDC2C, DDA1, DDX25, DDX41, DDX59-AS1, DEDD2, DEF8, DEGS2, DENND5A, DERL2, DES, DESI1, DGAT2L6, DGKH, DGUOK, DLEC1, DLGAP1-AS2, DLX6-AS1, DNAH11, DNAH17, DNAH17-AS1, DNAH2, DNAH3, DNAJA1, DNAJA4, DNAJB1, DNAJB11, DNAJB6, DNAJC1, DNAJC24, DNM2, DOCK3, DOCK4, DOHH, DPEP2NB, DPH3, DPY19L2 (PMID 38568856)
- DRAP1, DRD2, DSCR4, DTNB, DTX3, DUOX2, DUSP10, EDAR, EDF1, EEF1A2, EFCAB13, EFCC1, EFHC2, EGFR-AS1, EGR4, EHBP1L1, EHD1, EHMT2-AS1, EIF1, EIF1B, EIF2S2, EIF2S2P4, EIF4E3, EIF4EBP1, EIF5, EIPR1, ELANE, ELOB, EML3, ENKUR, EOMES, EPGN, EPHB2, EPN1, ERBB4, ERC2, ERCC1, ERICH1, ERICH3, ERLEC1, ERN2, ERO1B, ERP44, ESM1, ESPNP, ETF1P1, EYS, F3, FAAP20, FABP3, FAF2, FAM110C, FAM117A, FAM153CP, FAM157A, CIMIP2A, FAM177A1, FAM20B, FAM3A, FAM50A, SACK1A-AS1, FAU, FAUP1, FBLIM1, FBRS, FBXO41, FCGBP, FCGR3A, FCGRT, FER1L4, FER1L5, FERMT1, FERMT3, FGD5P1, FGD6, FGF13, FGF7, FGFR3P6, FHAD1, FHL2, FKBP1C, FKBP9P1, FLNB, FLNC, FLYWCH1, FN1, FNDC4, FOXA2, FRG2EP, FRG2FP, FRMPD4, FSTL3, FTCD, FTH1P12, FTH1P16, FTH1P2, FTH1P23, FTH1P7, FTH1P8, FTL, FTLP3, FUOM, FXR2, FXYD5, GABARAPL1, GADD45GIP1, GALM, GALNT14, GALNT9, GAREM2, GARIN6, GARS1, GARS1-DT, GATA2, GBA1, GCH1, GCM1, GCNA, GCNT2, GDF9, GDI1, GEMIN8P4, GFRA1, GFRA2, GHET1, GLRA1, GLRA3, GLT8D2, GLTP, GMPPA, GNB2, GNG11, GNG4, GNPDA1, GOLGA2, GOLT1B, GPIHBP1, GPR132, GPR139, GPR4, GPR78, GPHRP1, GRAMD1C, GRAMD2B, GRIA1, GRID2, GRIK2, GRM3, GSTA3, GSTO1 (PMID 38568856)
- GTF2H5, GUCY1A2, GUK1, GULP1, H1-6, H2AC9P, H2BC10, H2BC20P, H3C1, H4C1, HBD, HBEGF, HCFC2, HDLBP, HECW2, HERPUD1, HEXIM1, HHLA1, HIKESHI, HINT1, HIVEP3, HLA-DPA1, HLA-V, HMGCS1, HNRNPA1P33, HOMER1, HPS5, HPX, HSD11B1-AS1, HSD17B14, HSD17B7, HSP90AA2P, HSP90B2P, HSPA1L, HSPA5P1, HSPA8P1, HSPB1P1, HSPE1, HSPE1P2, HSPE1P27, HSPH1, HTR1DP1, HTR4, HTR7P1, HTT, HYOU1, ID2, IDI1, IER2, IER5, IFFO2, IFI27L2, IFITM3P2, IFRD1, IGBP1P1, IGF2BP2, IGFBP6, IGSF21, IGSF9B, IL12RB1, IL17RC, IL1A, IL20RB, ILDR2, ILRUN, ING1, INHBA, INKA2-AS1, IQCF1, IQCN, IRGM, ISL1, ITGA2, ITGAX, ITGB1-DT, ITGB2, ITGB2-AS1, ITGB3, JAK1, JMJD6, JMY, JOSD2, JPT1, JSRP1, JUND, KBTBD12, KCNA7, KCNAB2, KCNE3, KCNIP1, KCNJ9, KCNK3, KCNQ3, KCTD17, KCTD19, KHSRPP1, KIAA0930, CFAP92, KIF1A, KIF1C, KIF26B, KLF13, KLHDC8A, KLHL14, KLHL30, KLKP1, KPNA4, KPRP, KRT10, KRT16P5, KRT17, KRT6C, KRT84, KRT8P36, KRT8P46, KRTAP2-3, KRTAP4-2, KY, L1CAM, LAMB3, LAMC2, LAMP1, LCA5, LCAL1, LCEP4, LCP1, LDB2, LDHC, LETM2, LGALS1, LGALS8-AS1, LGI2, LGMN, LHFPL3-AS1, LHFPL4, LIF, LILRA6, LILRB3, LIMK1, LINC00106, LINC00113, LINC00326, LINC00393, LINC00482, LINC00513, LINC00520, LINC00574, LINC00612, LINC00624, LINC00911 (PMID 38568856)
- LINC01115, LINC01119, LINC01134, LINC01220, LINC01227, LINC01229, LINC01252, LINC01322, LINC01331, LINC01356, LINC01376, LINC01409, LINC01471, LINC01483, LINC01501, LINC01587, LINC01619, LINC01647, LINC01705, LINC01744, LINC01783, LINC01792, LINC01796, LINC01816, LINC01828, LINC01829, LINC01873, LINC01915, LINC01943, LINC01950, LINC01962, LINC01973, LINC01993, LINC02000, LINC02006, LINC02016, LINC02092, LINC02223, LINC02240, LINC02257, LINC02296, LINC02310, LINC02418, LINC02434, LINC02436, LINC02518, LINC02593, LINC02613, LINC02614, LINC02757, LINC02765, LINC02772, LINC02773, LINC02777, LINC02812, LINC02842, LINC03147, LMTK2, LMX1B, LNCOG, LONRF3, LRP10, FBXL9P, LRRC37A3, LRRC3B, LRRC43, LRRC55, LRRC59, LRRC8E, LRRTM2, LSMEM1, LTBP4, LUCAT1, LURAP1L-AS1, LUZP1, LYPLAL1-DT, MAEA, MAFF, MAGOH, MAK, MANEA-DT, MANF, MAP1LC3B, MAP2, MAP3K15, MAP3K19, MAP4K4, MAP6, MAPRE3-AS1, MAPT, MAS1, MAST3, MBD1, MCOLN1, MCPH1-AS1, MCRIP1, MCTP1, MCTS1, MED6, MEDAG, MELTF, MEOX1, MESTIT1, MFSD11, MFSD12, MGAT4EP, MICAL2, MINDY3, MINDY4, MIR100HG, MIR3929, MIR5689HG, MIR603, MLC1, MMP1, MMP25, MNAT1, MOB3C, MOCS2, MORN4, MOV10L1, MPRIP, MRAS, MREG, MRGPRF, MROH1, MRPL27, MRPL28, MRPL41, MRPL52, MRPL53P1, MT1XP1, MT2P1, MTATP6P1, MT-CO1, MTCO1P4, MTCO2P12, MTCYBP3, MTDH, MTG2, MTMR9, MTND1P23, MTND2P28, MTND4P12, MTND5P11, MT-RNR1, MT-RNR2, MTRNR2L1, MTRNR2L12, MTRNR2L2 (PMID 38568856)
- MTRNR2L8, MUC16, MUC4, MUC5AC, MUC5B, MVD, MVP, MXD1, MXRA8, MYCT1, MYDGF, MYEOV, MYL12A, MYL12B, MYL6B, MYLIP, MYO15B, MYO16, MYOCOS, MYOSLID, MYSM1, MZT2A, NBL1, NCALD, NCF2, NDUFA9P1, NDUFB11, NDUFB4, NDUFC1, NDUFS4, NECAB2, NEDD4L, NELFE, NENF, NES, NEU1, NEURL3, NEXN-AS1, NFATC2, NFKBIB, NHSL2, NIT1, NKAIN1, NKD2, NLRC4, NLRP2, NOL7, NOP10, NORAD, NOS3, NOSIP, NOTCH4, NOX5, NPC1L1, NPIPB2, NPM1P13, NR4A1, NRAP, NRK, NRL, NSG2, NSMCE2, NT5E, NTF4, NTNG2, NUCB1, NUCB2, NUDC, NUP210L, NUPR1, NXPE1, NXPE3, OAF, OBSCN, OBSCN-AS1, OCIAD2, ODC1, OGFRP1, OIT3, OPRK1, OPRM1, OR10A2, OR13Z2P, OR2AT4, OR4D1, OR4D2, OR5B15P, OR6D1P, OR7E106P, OR8D1, OS9, OSBPL3, OSER1, OTOA, OTOF, OTOP3, OTUD7B, P4HA2, P4HB, PABPC1P4, PACSIN1, PALM2AKAP2, PARD6G-AS1, PAX7, PAX8, PAX8-AS1, PAXIP1-AS2, PCDH19, PCDHA9, PCDHB1, PCDHGA4, PCSK1N, PCSK4, PDE6B, PDE7B, PDIA3, PDLIM4, PDLIM7, PEA15, PEBP1P2, PER3, PEX39, PF4, PFDN1, PFDN2, PFN1, PFN1P3, PGAM1P2, PGAM1P5, PGLYRP2, PGS1, PHEX, PHF20L1, PHF24, PHYKPL, PIK3CB, PIK3IP1, PIM2, PINX1, PITPNM1, PKN3, PLA2G12AP1, PLA2G4C, PLA2G5, PLAAT5, PLCB1, PLCD4, PLD5, PLEK2, PLEKHG2 (PMID 38568856)
- PLEKHM1, PLEKHM2, PLEKHO1, PLIN5, PMEPA1, PNLIPRP3, PNP, PNPLA7, POLR2L, POMP, POPDC1-AS1, POPDC3, POTEC, POU2F2, PPDPF, PPFIA3, PPIAP11, PPIAP14, PPIB, PPM1F, PPP1R11, PPP1R18, PPP1R27, PPP3CB, PPP4C, PRDM2, PRDM5, PRDM6, PRDM7, PRDX2P1, PRKCZ, PRND, PROK2, PRR9, PRUNE2, PSMA3-AS1, PSMB7, PSMC2, PSMC4, PSMD14, PSTK, PTGES3, PTGES3L-AARSD1, PTGES3P1, PTHLH, PTPRVP, PTS, PYGM, PYROXD1, QRICH2, QSOX1, RAB7A, RABEP2, RABL6, RALGAPA1P1, RANBP3L, RARA, RASGEF1C, RASSF1, RAX2, RBM10, RBM22P2, RBM42, RBMX2P3, RBPJL, RBPMS, RCSD1, RELN, RELT, REXO1, REXO2, REXO5, RFC1, RFPL2, RFX8, RGS2, RHAG, RHOC, RHOQ, RMRP, RN7SKP65, RN7SL1, RN7SL200P, RN7SL364P, RN7SL832P, RNASE1, RNASE7, RNASEH2C, RNF125, RNF152P1, RNF175, RNF181, RNF19B, RNF7, RNU1-138P, RNU2-10P, RNU2-28P, RNU2-51P, RNU5F-1, RNU6-45P, RNVU1-15, ROBO4, ROCK1P1, ROGDI, ROMO1, RP1, RP9P, RPL12, RPL12P4, RPL13, RPL13AP5, RPL13P12, RPL18A, RPL21, RPL21P28, RPL23, RPL23AP46, RPL24, RPL24P2, RPL26, RPL26P28, RPL27, RPL28, RPL29P19, RPL31, RPL31P47, RPL32, RPL34, RPL35, RPL36, RPL36AL, RPL37, RPL37A, RPL38, RPL39, RPL39L, RPL41P5, RPL5P3, RPL7AP11, RPL7AP34, RPLP0P2, RPLP1, RPLP2, RPS15, RPS19BP1, RPS20, RPS20P33, RPS21, RPS24P8, RPS27 (PMID 38568856)
- RPS27P29, RPS28, RPS28P7, RPS29, RPS2P52, RPS3AP26, RPS6KA4, RPS7P11, RPS7P3, RPS9, RPSAP12, RPSAP18, RPSAP38, RPTOR, RRAD, RRBP1, RSPH10B, RSPH4A, RTCA, RTKN2, RTN4, RUBCNL, RUNX3, RUSC2, RYBP, RYR2, RYR3, S100A13, S100A16, S100A6, S100P, SAMD8, SAMTOR, SART1, SATB1-AS1, SAXO1, SBF1, SBF1P2, SBK3, SCAF1, SCG5, SCUBE1, SCYL1, SDCBP2, SDHAF2, SEC13, SEC14L6, SEC61B, SEC61G, SEC62, SECISBP2, SEL1L, SELENOK, SELENOM, SELENOS, SELENOW, SEPTIN7P1, SEPTIN9, SERP1, SERPINA7, SERPINE1, SERPINH1, SERTAD4, SESN2, SF3A2, SF3B2, SFSWAP, SGSM3, SH2D2A, SH3BGRL3, SH3GL2, SH3KBP1, SH3RF3, SHC2, SHE, SHISA2, SIGIRR, SIGLEC15, SIPA1L3, SIRPG, SKI, SKIL, SLAMF7, SLC12A7, SLC19A3, SLC22A12, SLC23A1, SLC25A15P5, SLC25A42, SLC25A48, SLC25A53, SLC26A5, SLC27A3, SLC37A1, SLC38A9, SLC39A5, SLC39A9, SLC44A4, SLC5A10, SLC8A2, SLC9A5, SMG1, SMG5, SMG9, SMIM7, SMPD5, SNAP25-AS1, SNAPC4, SNHG22, SNORA16B, SNORA80B, SNORA80E, SNRNP25, SNRNP70, SNTA1, SNX8, SOD1, SOD1P1, SORBS1, SP140, SPAAR, SPACA6, SPANXC, SPHK1, SPIN3, SPSB4, SPTAN1, SRP14, SRP19, SSC5D, SSR2, SSR3, SSR4, SSTR5-AS1, ST13P12, STAG3, STC2, STIP1, STK11IP, STK32B, STMN4, STUM, STX1A, STX8, STXBP5-AS1, SUN3, SVBP, SVIL-AS1, SWI5, SYAP1 (PMID 38568856)
- SYT6, SYVN1, TAGLN, TAX1BP1, TBC1D3P2, TBCA, TBILA, TBR1, FYRD1, TBX2, TCEAL3, TCEAL9, TCF7L1, TECPR1, TEKT3, TES, TEX26-AS1, SPMIP11, TFPI2, TG, TGFA, TGM2, THRSP, THUMPD1P1, TIE1, TIGIT, TIMM17A, TIMP1, TLR10, TLR9, TMBIM1, TMC6, TMED9, TMEM132A, TMEM156, TMEM167A, TMEM208, TMEM25, TMEM258, TMEM50B, TMEM92, TMF1, TMIGD2, TMSB10, TMSB4X, TMSB4XP8, TNFRSF11A, TNFRSF12A, TNFRSF14, TNK2, TNN, TNR, TNRC6B, TNXB, TOB2P1, TOMM34, TONSL-AS1, TOPORSLP, TOR1B, TP53I13, TP53I3, TPH1, TPM4, TPPP, TPRXL, TPSP2, TPT1, TRAC, TRAF3IP3, TRAPPC5, TREML3P, TRIB3, TRIM72, TRIM77BP, TRIML2, TRPM4, TRPM6, TRPT1, TSGA10IP, TSPAN10, TSPAN16, TSPYL2, TTC1, TTC41P, TUFT1, TVP23A, TVP23B, TXNDC17, TYRP1, TYW3, UAP1, UBA52, UBAP1, UBE2S, UBE2SP1, UBE2SP2, UBL5, UBR4, UCKL1-AS1, UFD1, UGDH, UNC13B, UNC5A, UPP1, UQCRQ, USE1, USP11, USP20, USP36, USP49, UVSSA, UXT, VANGL2, VKORC1, VN1R20P, VPS35L, VPS37A, VPS37B, VTI1BP4, VTRNA1-2, VTRNA1-3, VWA7, VWA8-AS1, WBP1L, WBP2, WDFY3-AS2, WDFY4, WDR4, WDR95P, WFDC1, WNT7A, WT1-AS, XBP1, XIST, XRCC6P1, YAF2, YIF1B, YIPF5, YJU2, YKT6, YRDC, YWHAG, ZAR1, ZC3H3, ZDHHC24, ZFAND2A, ZFPM2-AS1, ZFR2, ZKSCAN4, ZNF117 (PMID 38568856)
- ZNF138, ZNF204P, ZNF282, ZNF335, ZNF385B, ZNF43, ZNF467, ZNF470, ZNF517, ZNF556, ZNF579, ZNF587, ZNF622, ZNF648, ZNF695, ZNF764, ZNF784, ZNF787, ZNF788P, ZNF79, ZNF804A, ZNF812P, ZNF879, ZNF890P, ZNHIT1, ZNHIT3, ZNRD2, ZNRF3-AS1, ZNRF4, ZRSR2, ZSCAN12P1, ZSCAN9, ZSWIM6, ZSWIM9 (PMID 38568856)
- ABCA1, ABCA12, ABCC2, ABCG1, ABHD5, ABLIM1, ABLIM2, ABLIM3, ABTB1, ABTB2, ACBD3, ACKR3, ACOX1, ACTMAP, ACYP2, ADAM9, ADAMTS14, ADAMTSL4, ADM2, ADTRP, AFAP1, AFF1, AFF4, AFMID, AFTPH, AGPAT4, AGR2, AHCYL1, AIF1L, AIFM2, AKAP12, AKAP13, AKIRIN2, AKR1B10, AKR1C1, ALDH1A2, ALDH2, ALDH3A1, ALG2, ALOX5AP, ALPK1, AMPD3, ANKHD1-EIF4EBP3, ANKRD1, ANKRD10, ANKRD13C, ANKRD37, ANXA10, APCDD1L, APOBEC3B, ARC, ARFIP2, ARG2, ARHGAP26, ARHGAP32, ARHGEF37, ARHGEF4, ARID3B, ARL14, ARL4A, ARL5B, ARRDC3, ARRDC4, ARVCF, ASPRV1, ATF7IP, ATF7IP2, ATG12, ATG9B, ATP2B4, ATP6V0A1, ATP6V1C1, ATP6V1H, ATP9B, ATPSCKMT, AZGP1, B3GALNT2, BABAM2, BACH1, BAG1, BAMBI, BANP, BAZ2B, BBIP1, BCL2L2-PABPN1, BCL6, BFSP1, BHLHA15, BICDL2, BIK, BKGD, BLOC1S6, BMP2, BORCS7, BSPRY, ABTB3, BTG1, C11orf96, C15orf62, HAPSTR1, C1GALT1, C1orf115, C1orf210, EPCIP, C2CD3, DEMA1, C6orf132, C6orf15, C9orf72, C9orf85, CA9, CALB1, CALCA, CALCOCO1, CALCOCO2, CAP2, CARD18, CARD6, CCDC117, CCDC142, CCDC149, CCDC167, CCDC80, CCDC88B, CCL22, CCL26, CCL5, CCNA1, CD274, CD68, CD83, CDC40, CDK17, CDKN1C, CDKN2AIP, FBXW10B, CDSN, CEACAM19, CEACAM6, CEBPB, CEP20, CERS3, CES2, CFAP53, CHIC2, CHM, CHMP2B, CIDEA, CIRSR, CISH (PMID 38174414)
- CLCF1, CLCN3, CLDND1, CLEC2B, CLIC3, CLIC4, CLK3, CLN8, CMIP, COA6, COBL, COG3, COX6B2, COX7A1, CPA4, CPPED1, CREB5, CREM, CRNN, CRYBB2, CSF2, CSRNP1, CTNS, CTSL, CWH43, CXCL1, CXCR1, CXXC1, CYB5D2, CYB5R4, CYLD, CYP1A1, CYP4F3, CYSTM1, DAPK3, DBNDD1, DBP, DCAF11, DCP1A, DCTN4, DCUN1D3, DDIT4L, DENND2C, DENND3, DEPP1, DHDH, DHRS2, DHRS9, DLG1, DLL1, DNAJB2, DNAJB4, DNER, DOK7, DOP1B, DPF2, DPYSL2, DSC2, DSCAM, DTNA, DUSP2, DUSP3, DYNLT3, DYRK1A, DYSF, E2F7, EAF1, EAF2, EFR3B, EGLN3, EGR3, EID3, ELF3, ELL2, ELOVL7, EMC3, EPHB3, EPHX1, EPHX3, EPPK1, EPS15L1, EPS8L1, ERBIN, EXOC6B, EZH1, FA2H, FADS3, EEIG1, FAM107B, NALF2, FHIP1A, FAM180A, ENTREP1, FAM219A, FAM221A, FAM241B, SACK1G, FBXL14, FBXO28, FBXW10, FCHSD1, FEM1C, FERMT2, FGF1, FGF19, FGF2, FICD, FILIP1L, FKBP14, FKBP15, FLG, FNDC3A, FNIP1, FOXN2, FOXO1, FOXO4, FRAS1, FTO, FUT2, FUT3, FZD10, GAB2, GAST, GDAP1, GDPD3, GEM, GFPT2, GIPR, GJB4, GK, GNAL, GOLGA7B, GOLGB1, GON7, GPATCH3, GPSM1, GPT2, GRHL1, GRHL3, GSE1, GSTM3, GTF2IRD1, GZF1, H2AC19, H2AC6, H2AC8, H2AJ, H2BC21, H2BC4, H2BC5 (PMID 38174414)
- H2BC8, HAP1, HCAR2, HCAR3, HDAC5, HECTD1, HEPHL1, HES1, HES6, HILPDA, HIP1, HIPK2, HKDC1, HLA-G, HPCAL1, HRG, HRH1, HS3ST2, HSBP1L1, HSD11B1, HSD17B2, HSPA4L, HSPB8, HSPE1-MOB4, HTRA3, IDH1, IGF2R, IGFN1, IL11, IL1R2, IL33R, IL23A, IL32, IL36G, IL36RN, IL6R, IL7R, IRS2, ISG20, ITFG2, ITPKC, JMJD1C, JUNB, KANSL1, KATNBL1, KBTBD8, KCNK1, KCNMA1, KCNN2, KCTD5, KDM3A, KDM6B, KDM7A, MATCAP2, KIAA1217, KIAA1328, KIAA1671, KIF13B, KLF11, KLHDC8B, KLHL24, KLHL25, KLHL29, KLK12, KLK13, KLK14, KLK9, KRT34, KRT37, KRT78, KRT9, KYNU, LAMTOR3, LARP6, LATS2, LBH, LCE1B, LCE1E, LCE2A, LCE2B, LCE2C, LCE2D, LCE3A, LCE6A, LEMD1, LLGL2, LMTK3, LNX1, LONP1, LPAR2, LPAR6, LPXN, LRATD1, LRIF1, LRP1, LRRC61, LURAP1L, LY96, LYPD5, LYSMD1, MAB21L4, MAF, MAL, MAOA, MAOB, MAP1B, MAP3K13, MAP3K7CL, MAP3K9, MAPK8IP2, MBNL2, MBP, MED10, MED13, MED27, MED8, METRNL, METTL4, MGLL, MGST1, MIA2, MIDN, MISP, MKKS, MKNK1, MKRN1, MKRN2OS, MLLT11, MMP10, MOCOS, MON1B, MORC3, MOSMO, MPZL3, MSX1, MT1L, MT4, MTMR3, MTRNR2L10, MTURN, MUC1, MUCL1, MUL1, MXI1, MYADM, MYEF2, MYL9, MYO10, MYO5B, NAP1L2 (PMID 38174414)
- NATD1, NAV3, NBDY, NCCRP1, NCOA7, NDRG1, NDRG4, NECTIN4, NEDD9, NEFL, NEFM, NEURL1, NGF, NLRC5, NME1-NME2, NMNAT1, NMNAT3, NOCT, NOTCH2NLC, NPC1, NPL, NQO2, NRARP, NT5C2, NTN4, NUMBL, NXF1, NXT2, OLAH, OLFML3, OSBP2, OSBPL1A, OSBPL2, OSGIN2, OSTM1, OTUB2, OTUD5, OVOL1, PACC1, PANX2, PARD6B, PCF11, PCLO, PDE7A, PDK1, PDLIM5, PDP1, PDRG1, PDZD2, PELI1, PELO, PFKFB2, PFKFB3, PGF, PGGHG, PGM3, PGPEP1, PHF8, PHLDA2, PIGA, PIGN, PIM3, PINK1, PIP4K2A, PIP4P1, PIP5K1A, PIR, PITX1, PJA2, PLA2G4B, PLAAT3, PLCXD1, PLCXD2, PLEKHA6, PLEKHB2, PLEKHF1, PLOD2, PLPP2, PLPP3, PNPLA2, PNPLA8, PNRC1, POR, PPARD, PPID, PPP1R10, PPP1R15B, PPP1R3B, PPP1R3C, PPP2R2C, PPP2R3C, PRAG1, PRRG2, PRSS22, PRSS27, PRSS3, PSCA, PTAFR, PTPN12, R3HCC1L, RAB11FIP1, RAB30, RAB3B, RAB3IP, RAB4B, RAB5IF, RAB8B, RAB9A, RAET1L, RALA, RAP1GAP, RAPH1, RASD1, RASD2, RASGEF1B, RASSF5, RASSF6, RBFOX2, RBM47, RBP7, RCHY1, RELL2, RFFL, RGS16, RGS3, RGS4, RHCG, RHOF, RHPN2, RIMS3, RMND5A, RNF103-CHMP3, RNF114, RNF185, RNF19A, RNF222, RNF24, RNMT, RORA, RPAIN, RPL17-C18orf32, RPS6KA2, RSRC2, RSRP1, RTTN, S100A4, S100A7, SAMD10, SAMD4A, SART3 (PMID 38174414)
- SCEL, SCNN1D, SDR9C7, SDSL, SEC11C, SEC22B, SEC24A, SEL1L3, SELPLG, SEPHS2, SEPTIN5, SERINC5, SERPINB13, SERPINB3, SERPINB8, SERTAD2, SETX, SFR1, SGPP2, SGTA, SGTB, SH3BGR, SH3BP5L, SH3PXD2B, SHLD1, SIPA1L2, SIRT6, SIRT7, SLAMF9, SLC12A6, SLC16A3, SLC22A3, SLC25A25, SLC2A3, SLC31A2, SLC37A2, SLC41A3, SLC45A4, SLC48A1, SLC9A2, SLCO4A1, SLU7, SMAP1, SMIM14, SMIM26, SMOC2, SMOX, SMPD3, SNAP23, SNCB, SNCG, SNRK, SNX16, SNX24, SNX3, SOCS1, SOD3, SORT1, SP6, SPAG9, SPANXN5, SPHK2, SPINK1, SPINK5, SPINK7, SPIRE1, SPNS2, SPOCK1, SPON2, SPRR2G, SPRR5, SPSB1, ST3GAL1, STAM, STARD13, STBD1, STK3, STK4, STON2, STPG1, STYK1, SULT1A3, SULT2B1, SUN1, SYF2, SYNE1, SYNPO2L, SYT7, TAB3, TACC1, TBC1D22A, TBC1D3C, TBC1D3L, TBC1D9, TCAF2, TCN1, TCP11L2, TDP2, TET3, TEX19, TEX26, TGFB1I1, TH, THAP8, TIA1, MYO18A, TLN2, TM4SF19, TMCC1, TMED7-TICAM2, TMEM117, TMEM125, TMEM158, TMEM184A, TMEM198, VMA12, TMEM212, TMEM234, TMEM255B, TMEM41B, TMEM45B, TMEM79, TMEM80, TMEM86A, TMEM91, TMPRSS11D, TMPRSS11E, TMPRSS13, TMUB2, TNC, TNFAIP2, TNFRSF10D, TOM1, TOR1AIP2, TP53INP2, TPD52L1, TPP1, TPST1, TPTEP2-CSNK1E, TRIM33, TRMO, TRPV3, TSPAN13, TSPAN7, TSPAN9, TTC39B, TTC9, TTLL3, TUBB2A, TUG1 (PMID 38174414)
- TULP4, TUT7, TVP23C-CDRT4, TXNIP, UAP1L1, UBE2B, UBL3, UCHL1, ULBP2, UNC13D, UNC5B, UPF3B, UPK2, UQCC1, USP2, USP53, VAV3, VCL, VGF, VPS50, VRK3, VSIG10, VSIR, VTI1A, WASHC2C, WDPCP, WDR53, WFDC2, WIPI1, WNT7B, WWP2, XIAP, YIPF6, YOD1, YPEL3, YPEL5, YTHDF3, ZBTB11, ZBTB21, ZBTB22, ZBTB40, ZBTB43, ZC3H12A, ZCCHC17, ZDHHC18, ZFAND3, ZFAND6, ZFAT, ZFYVE1, ZFYVE26, ZKSCAN5, ZMAT5, ZNF114, ZNF121, ZNF143, ZNF20, ZNF23, ZNF267, ZNF274, ZNF286A, ZNF292, ZNF317, ZNF394, ZNF407, ZNF430, ZNF431, ZNF433, ZNF438, ZNF44, ZNF444, ZNF460, ZNF483, ZNF554, ZNF555, ZNF562, ZNF616, ZNF669, ZNF675, ZNF76, ZNF761, ZNF77, ZNF91, ZNF93, ZRANB2, ZSCAN18, ZSCAN31 (PMID 38174414)
- AAK1, ABCB8, ABCC3, ABHD2, ABI3BP, ACOX2, ACTG1P4, ADAM12, ADAMTS2, ADAMTS3, ADAMTS5, ADAMTSL1, ADAMTSL3, ADNP-AS1, AGAP1, AGO1, AGRN, AHNAK, AHNAK2, CRYBG1, ANK1, ANK3, ANKH, ANKRD12, ANKRD17, ANKRD30BP2, ANPEP, ANTXR1, ANXA11, AOX1, AP1S3, AP2A1, AR, ARHGAP11A, ARHGAP17, ARHGAP24, ARHGDIA, ARHGDIB, ARID1A, ARID5B, ARLN, ARMC5, ARPC5, ARPIN, ASB10, ATF6B, ATN1, BACH2, BAIAP2-DT, BCL2, BCORL1, BDKRB2, BICC1, BMP2K, BOD1L1, BTN3A2, C10orf90, C14orf132, PRMT2IP, C1QL1, C1QTNF1, C1QTNF2, C2CD4B, C3, C4B, CACHD1, CADM3, CAMK2N2, CAND1, CAPN15, CARHSP1, CCAT1, CCBE1, CCDC3, CD109, CDC42BPB, CDK12, TMEM121B, CELF2, CELSR1, CENPE, CHD3, CHERP, CHML, CHRM2, CHRM3, CIC, CIRBP-AS1, CNEP1R1, CNTNAP1, CNTNAP3B, COL21A1, COL4A1, COL4A4, COL4A5, COL4A6, COL5A1, COL5A2, CSF1, CSF3, CSPG4, CCN2, CXCL6, CYP27C1, MT-CYB, DAB2, DAG1, DAPK1, DDX46, DENND2A, DISP2, DOCK1, DOT1L, DPP9-AS1, DRC10, DST, DUSP6, DUXAP10, DYNC1H1, EBF1, ECM1, EEF2K, EFHC1, EGR1, EHD2, ELOVL6, ENAH, EPB41L4A, EPHB6, ERCC6L2, ERMP1, ETV1, ETV4, FADS2, FAM107A, FAM111B, PABIR2, RTL8B, FAM222B, RIPOR2, SACK1H, FARP1, FASN, FAT4, FBLN1, FBN1, FBN2, FBRSL1, FBXL16, FBXL17 (PMID 38382870)
- FBXL18, FBXL7, FBXO38, FGB, FGFBP1, FGFRL1, FIGN, FLII, FLNA, FLOT2, FMNL1, FMO3, FOXA1, FOXM1, FRY, GALNT2, GALNT7, GATA3, CASTOR3P, GGT5, GLCCI1, GLI2, GLI3, GLIPR1, GLYCTK, GPC6, GPER1, GSN, GXYLT2, H1-10, HCFC1, HDAC2, HDAC4, HDAC9, HDGF, HDGFL1, HEG1, HERC2, HFE, HHIP, HIVEP1, HMGA2, HMGN5, HNRNPA0, HNRNPA1L2, HNRNPA3, HNRNPD, HNRNPM, HNRNPU, HOXC8, HSPG2, HUWE1, IBA57, IFNE, IGF1R, IGF2, IKZF2, IL13RA1, IL6ST, INTS1, IRS1, ITGA3, ITGAV, ITGB4, ITGB5, ITGBL1, ITPKB, ITSN1, JPH2, JUP, KANK2, KCNB1, KCNJ16, KCNQ1OT1, CRACDL, KIF14, KIF20B, KIR2DS4, KLF2, KLF6, KMT2D, KMT2E, KREMEN1, KRTAP19-8, LAD1, LAMA5, LDLR, LETM1, LHPP, LINC00342, LINC00472, LINC00597, LINC00707, LINC00923, LINC01482, LMNA, LMNB1, LOX, LOXL1, LOXL2, LPCAT1, LPP-AS2, LRFN3, LRIG1, LRRC37A11P, LTBP2, LY9, MAGI2, MAMLD1, MAP3K5, MAP3K6, MAP3K8, MAP4, MAP7, MARK4, MARVELD1, MAVS, MBOAT7, MED25, MEG3, MEGF6, MEGF8, MEGF9, MEST, TMT1A, MFSD6, MID1, MIR146A, MIR99AHG, MLEC, MMP15, MMP24, MNT, MORF4L2-AS1, MR1, MSN, MYB, MYH10, MYH9, MYOF, NAIP, NAPEPLD, NAV1, NCAPD2, NCAPH, NCOA6, NCOR2, NEAT1, NEK6, NEXN (PMID 38382870)
- NFIA, NFIB, NFIC, NFKBIZ, NHSL1, NID1, NKAPP1, NMNAT2, NOTCH2, NOVA1, NPAS2, NPAS3, NPR3, NR2E3, NR2F2, NRP1, NSRP1, NUDT3, NUP210, OLFML2B, OR5L2, PAM, PAPSS2, PBX1, PCBP2, PCDH18, PCDH7, PCDHB14, PCDHGA8, GATD1, PDE4B, PDXK, PEG10, PHACTR2, PHACTR3, PI3, PIANP, PIGM, PIP, PKM, PLEC, PLEKHA5, PLK1, PLXNA2, PLXNC1, PML, POLA1, POTEF, POTEI, POTEKP, POTEM, PLPP3, PPL, PPP1R9A, PRELID2, PRG4, PRKCA, PROM2, PROSER3, PRPF8, PRR11, PRR12, PRRC2A, PRRC2C, PRSS12, PRSS23, PRSS35, PSMD10, PTCH1, PTK2B, PTOV1-AS1, PTPN14, PTPN18, PTPN21, PTPRG, PTPRO, PTX3, PURB, RAB11B, RAI2, RALGPS2, RBBP4, RBM15B, REPS2, RERE, RFX2, RGMA, RNA5-8S5, RNF145, RNPEPL1, RPGR, RPL27A, RPS6KA5, RRM2, RUNX1, S100A11, SAA2, SAMD1, SAMD5, SCARA3, SCD, SEMA4B, SELENON, SERPINB7, SESTD1, SETBP1, SETD1B, SFPQ, SH3TC2, SHISA3, SHISA9, SHROOM2, SHROOM3, SIPA1L1, SLAMF8, SLC25A1, SLC25A21, SLC25A23, SLC38A10, SLED1, SLIT2, SLIT3, SLX4, SMAD2, SMARCD1, SMC1A, SMUG1, SNORD114-21, SOBP, SOCS3, SON, SPEN, SPRED2, SPTBN1, SPTBN2, SREBF1, SRPX2, SRSF8, ST6GALNAC1, STAT5A, STK32C, STMN3, SUSD2, SUSD5, SVEP1, SYT12, SYTL4, SZT2, TACC2, TACSTD2 (PMID 38382870)
- TAF4, TAPBP, TBCD, TBL1X, TCOF1, TGFBR2, TGFBR3, TGOLN2, THSD4, TIAM2, TLN1, TM4SF1, TMC5, TMEM131, TMEM165, TMEM63A, TMEM8B, TMTC1, CNOT12, TNRC18, TNS1, TNS2, TNS3, TOP1, TOP2B, TOR4A, TPBGL, TPD52, TPM2, TRABD2B, TRAPPC1, TRAPPC9, TRIM56, TRIM66, TRIP13, TRRAP, TSC2, TSHZ3, TSPAN14, TTC28, TTC34, TXNDC2, UACA, UBE4B, UBTF, UCP2, UHRF1, USB1, USP9X, UTRN, VAPA, VCAN, VGLL3, VIM-AS1, VNN1, VPS13A, WDR90, WNT5A, XKR6, YLPM1, YWHAB, MAP3K20, ZBED1, ZBTB44, ZBTB7A, ZC3H13, ZC3H4, ZCCHC14, ZFC3H1, ZFHX4, ZHX3, ZMIZ1, ZMYND8, ZNF106, ZNF33B, ZNF395, ZNF414, ZNF462, ZNF575, ZNF608, ZNF704, ZNF713, ZNF793, ZNF8, ZSWIM4 (PMID 38382870)
- AASDH, ABHD11, ABITRAMP1, ACO1, ACTR6, ADAM10, ADAP1, ADNP2, ADRB2, ALAD, ALCAM, ALDH7A1, ALG10, ALG10B, ANKRD20A11P, ANKRD20A19P, ANKRD20A2P, ANKRD20A3P, ANKRD20A8P, ANKRD20A9P, AOPEP, AP5B1, APOBEC3C, APTX, ARCN1, ARHGAP18, ARHGAP29, ARL6IP1P2, ASAP1-IT1, ASF1B, ASPM, ASS1P10, ASS1P4, ATM, ATP2A2, ATP6V0E2-AS1, ATP6V1A, ATP6V1G1P3, ATR, ATRIP, ATXN1, AUTS2, BAGE5, BAZ1B, BBX, BDP1, BICD2, BMS1P1, C1orf174, C1RL-AS1, C5orf24, CACUL1, CALR, CAPN2, CAV1, CAV2, CCDC18, CCDC43, CCN2, CDC14B, CDC14C, CDCA7L, CDCA8, CDH8, CDK1, CDK11A, CDK5RAP2, CDYL, CEL, CENPF, CENPP, CEP135, CEP55, CEP57, CEPT1, CHD2, CHD4, CHLSN, CHMP4C, CITED2, CKMT1A, IFT38, CNN3, CNOT4, COLCA1, CRYBG1, CSAD, CTNNAL1, CTNNB1, CUL1, CYP4F25P, CYP4F29P, CYP4F35P, CYP51A1P1, CYP51A1P2, CYSRT1, CYTOR, DAB2IP, DDX31, DEK, DENND1A, DESI2, DHRS3, DHTKD1, DMC1, DNPEP, DTL, EEA1, EFCAB14P1, EIF2AK2, EIF2S3, EIF3F, EIF5AP4, ELF1, ELFN2, EMP1, ENTR1, EPHA2, EPHB4, EPRS1, ERC1, ERCC6L2-AS1, ETFB, EXOC4, EXOSC6, EZH2, F11R, F2R, FAM120A, FAM133DP, FAM161A, FAM95B1, FBXL19-AS1, FBXO45, FBXW11, FCN2, FKTN, FNBP1, FXYD3, FYB1, G2E3, GALNT12, GALNT3, GAREM1, GASK1A, GATAD1, GINS1, GLG1, GRK4, GTF2I (PMID 26472689)
- GTF2IP14, GTF2IP20, GTF3C4, H3C8, H4C3, HACD3, HAGLROS, HAND2-AS1, HERPUD2, HES4, HIP1R, HM13, HMGN2P10, HMGN2P11, HMGN2P13, HMGN2P18, HMGN2P19, HMGN2P20, HMGN2P23, HMGN2P24, HMGN2P26, HMGN2P27, HMGN2P34, HMGN2P35, HMGN2P7, HMGN2P9, HMGXB4, HNRNPH1, HOXC6, ID4, IER5L, IGFBP3, IMPDH1, INIP, IPO7, IPO7P2, IPPK, IQGAP3, IRX1, IRX5, ISYNA1, ITSN2, KCP, KIAA0040, KIF26A, KIFC1, KLF3, KLF5, KLHDC7A, KNOP1, KRAS, LARP7, LINC00662, LINC01000, LINC01503, LINC01508, LIPA, LRP3, LY6E, MALAT1, MAP9, MARK2, MARVELD3, MED22, MEF2A, MEF2AP1, MIS12, MKI67, MRI1, MRPL50, MSMO1, MTA2, MTRFR, MVB12B, MYO6, NAA15, NAA35, NAP1L4, NBPF1, NBPF10, NBPF14, NBPF15, NCAPG2, NF1, NF1P2, NF1P6, NF1P8, NFAT5, NID2, NKAPD1, NOL8, NONO, NR4A2, NT5C3A, NTMT1, NUBPL, NUCKS1, OLFML2A, OPA1, OR2A4, OTX1, P2RX4, PABPC1P10, PAK6-AS1, PDCD4, PDCD7, PGAP1, PHF5A, PHF6, PHLDB2, PHPT1, PIK3C2A, PITPNB, PKN2, PLEKHA1, PLK2, PLOD3, PMM2, POLD3, POLE3, POLR2J3, POM121, PPFIBP1, PPP1CB, PPP6C, PRDM12, PREPL, PRKAG2, PRKAG2-AS1, PRKY, PRMT3, PRPF19, PRPF4, PRRC2CP1, PRRG4, PSAT1, PSAT1P3, PSMD5, PTGR1, PTPA, PTPRK, PVRIG, PVT1, PXDC1, PYGL, QKI, QNG1, RAB14, RABEPK, RABGAP1 (PMID 26472689)
- RAD23BP1, RAD51AP1, RASAL2, RASEF, RBBP8, RBM14, RBM28, RCN1P2, RDX, REXO4, RFC4, RGS17, RHBDD2, RHOB, RHOBTB3, RIMKLB, RIOK3, RMI1, RPL7AP25, RPL7AP65, RRP12, RUFY2, S100A10, SAPCD2, SASS6, SCAI, SEMA3B, SEMA6B, SENP6, SEPTIN14P23, SEPTIN7P5, SET, SETP14, SETP15, SETP20, SETSIP, SINHCAF, SKP2, SLC25A13, SLC25A32, SLC2A8, SLC31A1, SLC31A1P1, SLC43A2, SLC44A1, SLTM, SMC4, SMC6, SMKR1, SNAPC5, SND1, SNHG16, SNHG29, SNORD89, SNX18P2, SNX18P7, SNX18P8, SPOUT1, SPTY2D1, SREK1, SRFBP1, SRGAP1, SRGAP2B, SRPK1, SRPK2, SRPRA, STARD7, STEAP4, STEEP1, STING1, STMP1, STOM, STRBP, STX17, STX3, SUMF2, SUSD4, SWT1, TBL1XR1, TBL2, TCEANC2, THUMPD3, TINAGL1, TINCR, TMEM106A, TMEM245, TMEM250, TMEM268, TMEM270, TMEM38A, TMEM38B, TRA2A, TRIM16, TRIM16L, TRIO, TRIP10, TTF2, UBAC1, UBAP2, UBE2G2, UFL1, UGCG, UPF3AP2, URM1, USP16, USP28, VRK2, WDR70, WNT10A, WTAP, YWHAE, YWHAEP1, YWHAEP5, ZBTB26, ZBTB34, ZCCHC9, ZFR, ZMYND19, ZNF12, ZBTB35, ZNF300, ZNF322, ZNF595, ZNF644, ZNF652, ZNF664, ZNF670, ZNF814, ZNF823, ZNF85, ZYX (PMID 26472689)
- ABCB6, ABCB9, ABHD4, ACSL1, AK4, AKR1C2, ALDOA, AMBP, ANGPTL4, ARFGEF2, ASNS, ATF3, AXL, BCAR3, BCAT1, CARS1, CCDC90B, CDK6, CDKN1A, CLIP4, CMBL, COCH, COLEC12, CRISPLD2, CTH, CTSC, DDB2, DDX17, DPP9, DPYSL3, DUSP5, EBLN2, ELK4, ENO1, ENO2, ENTPD7, FAM162A, MIMS1, FAM89A, FAS, FBXO22, FBXO30, FGR, FLVCR2, FTH1, GBE1, GCLC, GCLM, GCNT3, GDF15, GPA33, GPAT3, GPR87, GSR, H1-2, HTATIP2, IARS1, IDS, INSIG1, KRT15, LAMA1, LARS1, LMCD1, ME1, NAMPT, NTPCR, OSGIN1, OXSM, P4HA1, PDIA5, PDK4, PFKFB4, PHLDA3, PLAAT2, PLIN2, PMAIP1, PNPLA6, PPM1D, PYCR1, RIT1, RND1, RND3, RRM2B, SAT1, SDF2L1, SECTM1, SERTAD1, SIAH2, SLC12A8, SLC1A4, SLC1A5, SLC3A2, SLC6A6, SLC7A11, SLC7A5, SQSTM1, SRXN1, TALDO1, TARS1, TBXAS1, TIGAR, TIMM17B, TMEM45A, TNFSF9, TP53TG1, TRIAP1, TXN, VEGFB, VTCN1, WARS1, YARS1, ZMAT3, ZNF561 (PMID 25596134)
- ACKR1, ANGPT1, ATP2B2, BAX, BRCA2, CASP2, CASP8, CCPG1, CCR1, CD4, CDK9, CEBPA, CLEC11A, CLNS1A, COL3A1, COL4A2, COL8A1, CUX1, CXCL12, CYP4B1, CYTH2, DNASE1, DNASE1L1, EDN2, EFNA5, GAD1, GADD45A, GADD45G, GAS1, GUCY1B1, HDAC3, HMGA1, HSF1, HSPA1A, HSPD1, ICAM2, IKBKE, IKBKG, IL13, ITGA6, ITGAE, ITGB8, JAG2, JAK3, KCNA1, KCNN1, KCNQ2, KRT14, KRT18, LAMC1, LYL1, MAP2K3, MAP2K7, MAPK7, MAST4, MGMT, MTNR1A, NFKB1, NOP2, NRGN, NTRK3, OSM, PASK, PAX5, PHKG2, PLCG1, PMS1, PPM1A, PPP3CA, PRDM1, RAD23B, RAD51, RHOH, SAG, SEPTIN2, SEPTIN7, SERPINA3, SFN, SFRP2, SLC22A6, SLC2A1, SLC6A3, SLC7A4, SLC9A1, SOD2, TFDP2, TGFBR1, THBS1, TIMP3, TNFRSF10B, TP53BP2, UCK2, VEZF1, VPS72, ZFP36L1, ZNF443 (PMID 12160620)
